Pathway figure: Androgen-dependent signaling through the androgen receptor (AR)
Paper: New Prognostic Biomarkers in Metastatic Castration-Resistant Prostate Cancer. Vincenza Conteduca, et al. Cells. 2021 Jan;10(1):193. PMC7835961, F1

Caption: Androgen-dependent signaling through the androgen receptor (AR). After its production in the testes ad the adrenal glands, testosterone (T) is converted by 5α-reductase to dihydrotestosterone (DHT), its active metabolite. Generally, androgens bind to AR, dissociating chaperone proteins, including members of the heat shock protein family (HSP27 and HSP70). Upon homodimerization, ligand-bound AR dimers translocate to the nucleus where they bind to androgen response elements (ARE), acting as transcription factors to downstream targets. AR-directed drugs are illustrated at their points of pathway alteration: Abiraterone disrupts the androgen biosynthesis inhibiting the 17α-hydroxylase/C17,20-lyase (CYP17), an enzime expressed in testicular, prostate, and adrenal tissue; Flutamide, and Bicalutamide, reversibly, and Enzalutamide, Apalutamide, Darolutamide, irreversibly, prevent testosterone binding to the AR, incapacitating its translocation to the nucleus.
